MNXR199102: acetyl-CoA:N-terminal-Met-[tubulin] Met-Nalpha-acetyltransferase

Reaction: acetyl-CoA + N-Terminal-L-methionyl-[tubulin] = N-Terminal-Nalpha-acetyl-L-methionyl-[tubulin] + CoA
Mass and charge balanced.
EC numbers: 2.3.1.308 (tubulin N-terminal N-acetyltransferase NAT9)

The same reaction in each source database:
- KEGG R12978 (acetyl-CoA:N-terminal-Met-[tubulin] Met-Nalpha-acetyltransferase): Acetyl-CoA + N-Terminal-L-methionyl-[tubulin] <=> N-Terminal-Nalpha-acetyl-L-methionyl-[tubulin] + CoA
